Relations of Homo sapiens PAXIP1-DT in Comparative Toxicogenomics Database, through Pathway Commons
Gene-to-gene relations here were derived automatically, often by joining two papers through a shared chemical. They need not mean that one gene acts on the other.

PAXIP1-DT has its expression controlled by NOG [PMID 27188386].
PAXIP1-DT is affected by acrylamide [PMID 32763439]; aldehyde [PMID 25014914]; butanal [PMID 26079696]; cisplatin [PMID 27392435]; crocidolite asbestos [PMID 29523930]; dorsomorphin [PMID 27188386]; mercury dibromide [PMID 26272509, 27188386]; methylmercury chloride [PMID 28001369]; p-chloromercuribenzoic acid [PMID 26272509, 27188386]; pentanal [PMID 26079696]; phenylmercury acetate [PMID 26272509, 27188386]; propanal [PMID 26079696]; temozolomide [PMID 31758290]; trichostatin A [PMID 26272509, 27188386]; valproic acid [PMID 25979313, 26272509, 27188386, 29154799].